Kinetic measurements of one enzymatic reaction
Escherichia coli: beta-galactosidase (EC 3.2.1.23).
  forward direction; rate law Michaelis-Menten; pH 7.5, 25 °C; kcat 1.75 s^-1, kcat/Km(4-Bromoisoquinyl-beta-D-galactopyranoside) 3500 M^-1 s^-1, Km(4-Bromoisoquinyl-beta-D-galactopyranoside) 0.00034 ± 3e-05 M
  forward direction; rate law Michaelis-Menten; pH 7.5, 25 °C; kcat/Km(4-Bromoisoquinyl-beta-D-galactopyranoside) 1830 M^-1 s^-1, Km(4-Bromoisoquinyl-beta-D-galactopyranoside) 0.00045 ± 8e-05 M, kcat 0.99 s^-1
Escherichia coli: beta-galactosidase (EC 3.2.1.23), ebgA (P06864), ebgC (P0AC73), ebgA (P06864). Source: The catalytic consequences of experimental evolution. Transition-state structure during catalysis by the evolved beta-galactosidases of Escherichia coli (ebg enzymes) changed by a single mutational event (PMID 2505746).
  forward direction
  values for mutant epg_a, pH 7.5, 25.0 °C: Km(4-Bromoisoquinyl-beta-D-galactopyranoside) 0.00035 M, kcat(4-Bromoisoquinyl-beta-D-galactopyranoside) 0.78 s^-1
  values for mutant epg_b, pH 7.5, 25.0 °C: Km(4-Bromoisoquinyl-beta-D-galactopyranoside) 0.00048 M, kcat(4-Bromoisoquinyl-beta-D-galactopyranoside) 8.3 s^-1
Escherichia coli: beta-galactosidase (EC 3.2.1.23), ebgA (P06864), ebgC (P0AC73), ebgC (P0AC73). Source: The catalytic consequences of experimental evolution. Transition-state structure during catalysis by the evolved beta-galactosidases of Escherichia coli (ebg enzymes) changed by a single mutational event (PMID 2505746).
  forward direction
  values for mutant epg_a, pH 7.5, 25.0 °C: Km(4-Bromoisoquinyl-beta-D-galactopyranoside) 0.00035 M, kcat(4-Bromoisoquinyl-beta-D-galactopyranoside) 0.78 s^-1
  values for mutant epg_b, pH 7.5, 25.0 °C: Km(4-Bromoisoquinyl-beta-D-galactopyranoside) 0.00048 M, kcat(4-Bromoisoquinyl-beta-D-galactopyranoside) 8.3 s^-1

Reaction: H2O + 4-Bromoisoquinyl-beta-D-galactopyranoside <-> beta-D-Galactose + 4-Bromoisoquinoline (SABIO-RK)